Spermidine biosynthesis and metabolism (PW002085)

Organism: Escherichia coli K-12 MG1655
Source: ECMDB

Proteins:
5'-methylthioadenosine/S-adenosylhomocysteine nucleosidase (mtnN, b0159, P0AF12); S-adenosylmethionine decarboxylase proenzyme (speD, b0120, P0A7F6); Spermidine synthase (speE, b0121, P09158)

Metabolites:
5-Methylthioribose; Adenine; Carbon dioxide; Hydrogen ion; Magnesium; Putrescine; Pyruvic acid; S-Adenosylmethioninamine; Spermidine; Water